Organism: Mycobacterium bovis (strain ATCC BAA-935 / AF2122/97)

Sub-pathway: protein N(6)-(lipoyl)lysine from octanoyl-[acyl-carrier-protein]
Step 1 of 2: Octanoyltransferase, gene lipB (BQ2027_MB2240), UniProt Q7VEN4, EC 2.3.1.181
  octanoyl-[ACP] + L-lysyl-[protein] = N(6)-octanoyl-L-lysyl-[protein] + holo-[ACP] + H(+) [RHEA:17665]
  Location: Cytoplasm
  Function: Catalyzes the transfer of endogenously produced octanoic acid from octanoyl-acyl-carrier-protein onto the lipoyl domains of lipoate-dependent enzymes. Lipoyl-ACP can also act as a substrate although octanoyl-ACP is likely to be the physiological substrate.
  Evidence for the pathway: by sequence model
Step 2 of 2: Lipoyl synthase, gene lipA (BQ2027_MB2241), UniProt P65284, EC 2.8.1.8
  [[Fe-S] cluster scaffold protein carrying a second [4Fe-4S](2+) cluster] + N(6)-octanoyl-L-lysyl-[protein] + 2 oxidized [2Fe-2S]-[ferredoxin] + 2 S-adenosyl-L-methionine + 4 H(+) = [[Fe-S] cluster scaffold protein] + N(6)-[(R)-dihydrolipoyl]-L-lysyl-[protein] + 4 Fe(3+) + 2 hydrogen sulfide + 2 5'-deoxyadenosine + 2 L-methionine + 2 reduced [2Fe-2S]-[ferredoxin] [RHEA:16585]
  Cofactors: [4Fe-4S] cluster
  Location: Cytoplasm
  Evidence for the pathway: by sequence model

Pathway: protein lipoylation via endogenous pathway (protein modification) in Mycobacterium bovis (strain ATCC BAA-935 / AF2122/97).
